# EKC/KEOPS complex subunit TPRKB/CGI121
KEGG ortholog K15901
Symbol: TPRKB, CGI121

## Diseases
* Galloway-Mowat syndrome (H01722)

## Functional classification
* KEGG Orthology (KO) > Brite Hierarchies > Protein families: genetic information processing > Transfer RNA biogenesis
* Transfer RNA biogenesis > Eukaryotic type > tRNA modification factors > KEOPS/EKC complex

## Genes in model organisms
* Homo sapiens (human): TPRKB
* Mus musculus (house mouse): Tprkb
* Caenorhabditis elegans (nematode): W03F8.4
* Saccharomyces cerevisiae (budding yeast): CGI121
* Arabidopsis thaliana (thale cress): AT4G34412
* Rattus norvegicus (rat): Tprkb
* Danio rerio (zebrafish): tprkb
* Schizosaccharomyces pombe (fission yeast): cgi121
* Oryza sativa japonica (Japanese rice): 4325487

## References
* Mao DY et al. Atomic structure of the KEOPS complex: an ancient protein kinase-containing molecular machine. Mol Cell 32:259-75 (2008) doi:10.1016/j.molcel.2008.10.002
* Srinivasan M et al. The highly conserved KEOPS/EKC complex is essential for a universal tRNA modification, t6A. EMBO J 30:873-81 (2011) doi:10.1038/emboj.2010.343
